Pathway: GMP biosynthesis
Organism: Chlorobium phaeobacteroides (strain DSM 266 / SMG 266 / 2430)

Class: Purine metabolism

Sub-pathway: GMP from XMP (L-Gln route)
Step 1 of 1: GMP synthase [glutamine-hydrolyzing], gene guaA (Cpha266_0300), UniProt A1BD85, EC 6.3.5.2
  XMP + L-glutamine + ATP + H2O = GMP + L-glutamate + AMP + diphosphate + 2 H(+) [RHEA:11680]
  Function: Catalyzes the synthesis of GMP from XMP.
  Evidence for the pathway: by sequence model
